Reaction: 3,4-dihydroxybenzoate + H(+) + H2O2 = 3,4-dihydroxybenzaldehyde + O2 + H2O
Mass and charge balanced.

The same reaction in each source database:
- MetaCyc: 3,4-dihydroxybenzaldehyde + dioxygen + H2O => H+ + protocatechuate + hydrogen peroxide
- ModelSEED: H2O + O2 + Protocatechualdehyde = H2O2 + H+ + Protocatechuate

Names: RXN-8091.c; RXN-8091; reac_1012; aryl-aldehyde oxidase
EC numbers: 1.2.3.9 (aryl-aldehyde oxidase)
Source identifiers: MetaCyc RXN-8091, ModelSEED rxn19191, ModelSEED rxn30945
MetaNetX MNXR122133
